2-(4-chloro-6-(2,3-dimethylphenylamino)pyrimidin-2-ylthio)octanoic acid
Rattus norvegicus, Comparative Toxicogenomics Database, MeSH C548544

2-(4-chloro-6-(2,3-dimethylphenylamino)pyrimidin-2-ylthio)octanoic acid results in decreased activity of protein:
- Alox5 (PMID 19934399)

Interactions in context:
- 2-(4-chloro-6-(2,3-dimethylphenylamino)pyrimidin-2-ylthio)octanoic acid inhibits the reaction [[Carrageenan results in increased activity of PTGES2 protein] which results in increased chemical synthesis of Dinoprostone] (PMID 19934399)
